Pathway figure: Development of innate lymphoid cells
Paper: Macrophage and Innate Lymphoid Cell Interplay in the Genesis of Fibrosis. Emily Hams, et al. Front Immunol. 2015;6:597. PMC4655423, F1
Automatic matches of the figure's words to Homo sapiens gene names (unchecked): ID2, NFIL3, TOX, RORA, GATA3, AHR, IL25, IL1B, TSLP, IL33, RUNX3, IFNG

Caption: Development of innate lymphoid cells. Innate lymphoid cells differentiate from common lymphoid progenitors in the fetal liver or adult bone marrow. The ILC precursor develops from CLP under the influence of the transcription factors Id2, PLZF, NFIL2, and Tox. ILC1, ILC2, and ILC3 differentiate from ILCP dependent on T-bet, RORα, and GATA3, and RORγt, respectively. Maturation and activation of ILC1 requires IL-12 and IL-18; ILC2 requires IL-25, IL-33, and TSLP and the influence of the Notch signaling pathway; ILC3 requires IL-23 and IL-1β and the additional influence of the transcription factor AhR. NK cells develop from NK precursors in the bone marrow under the influence of the transcription factors Id2, NFIL3, Tox, and Runx3. CLP, common lymphoid progenitor; ILCP, innate lymphoid cell progenitor; NKP, natural killer cell progenitor; Id2, inhibitor of DNA binding 2; PLZF, promyelocytic leukemia zinc finger protein; RORα, RAR-related orphan receptor α; AhR, aryl hydrocarbon receptor.
